Pathway: phosphatidylethanolamine biosynthesis
Organism: Shigella flexneri serotype 5b (strain 8401)

Class: Phospholipid metabolism

Sub-pathway: phosphatidylethanolamine from CDP-diacylglycerol
Step 2 of 2: Phosphatidylserine decarboxylase proenzyme, gene psd (SFV_4317), UniProt Q0SXB9, EC 4.1.1.65
  a 1,2-diacyl-sn-glycero-3-phospho-L-serine + H(+) = a 1,2-diacyl-sn-glycero-3-phosphoethanolamine + CO2 [RHEA:20828]
  Cofactors: pyruvate
  Location: Cell membrane; Peripheral membrane protein
  Evidence for the pathway: by sequence model
